# Mitochondrial pyruvate carrier (Mitochondrial pyruvate carrier 1, MPC1, UniProt Q9Y5U8)

Organism: Homo sapiens

## Function
Mediates the uptake of pyruvate into mitochondria.

## Transport
Pyruvic acid: Cytosol => Mitochondrial Matrix; transporter in Mitochondrial Inner Membrane